MNXR151856: AMP,sulfite:(acceptor) oxidoreductase

Reaction: adenylyl selenate + 2 Ferrocytochrome c = selenite + 2 H(+) + AMP + 2 Ferricytochrome c
Mass and charge balanced.
Compounds:
- adenylyl selenate (MNXM1103323; chebi:2485), C10H14N5O10PSe, charge 0, SMILES NC1=NC=NC2=C1N=CN2[C@@H]1O[C@H](COP(=O)(O)O[Se](=O)(=O)O)[C@@H](O)[C@H]1O
- Ferrocytochrome c (MNXM731957; keggC:C00126), C42H44FeN8O8S2*4, charge 0, SMILES [*]NC(=O)[C@H](CSC(C)C1=C(C)/C2=C/C3=C(C(C)SC[C@H](NC([*])=O)C(=O)N[*])C(C)=C4/C=C5\N=C(/C=C6C(/CCC(=O)O)=C(C)/C(=C/C1=N2)N/6[Fe]N43)C(CCC(=O)O)=C5C)NC([*])=O
- selenite (MNXM1157; chebi:18212), O3Se, charge -2, SMILES O=[Se]([O-])[O-]
- H(+) (MNXM1; mnx:PROTON), H, charge 1, SMILES [H+]
- AMP (MNXM728294; chebi:456215), C10H12N5O7P, charge -2, SMILES NC1=NC=NC2=C1N=CN2[C@@H]1O[C@H](COP(=O)([O-])[O-])[C@@H](O)[C@H]1O
- Ferricytochrome c (MNXM731952; keggC:C00125), C42H44FeN8O8S2*4, charge 1, SMILES [*]NC(=O)[C@H](CSC(C)C1=C(C)/C2=C/C3=C(C(C)SC[C@H](NC([*])=O)C(=O)N[*])C(C)=C4/C=C5\N=C(/C=C6C(/CCC(=O)O)=C(C)/C(=C/C1=N2)N/6[Fe+]N43)C(CCC(=O)O)=C5C)NC([*])=O
EC numbers: 1.8.99.2 (adenylyl-sulfate reductase)

The same reaction in each source database:
- KEGG R04927 (AMP,sulfite:(acceptor) oxidoreductase): 2 Ferricytochrome c + Selenite + AMP <=> 2 Ferrocytochrome c + Adenylylselenate
